SBML model, repository ICB-DCM/solverstudy: pfeiffer1


Species
- N1: initial 100; GO:0005623
- N2: initial 0; GO:0005623
- S: initial 0.111111

Reactions
1. resource production (production): (nothing) => S
   rate = v
   GO:0006754
2. resource consumption and cell growth 1 (consumption): S <=> 10 N1
   rate = N1 * S / (1 + S)
   GO:0016049
3. resource consumption and cell growth 2 (consumption): S <=> N2
   rate = N2 * 20 * S / (1 + S)
   GO:0016049
4. cell death 1 (degradation): N1 => (nothing)
   rate = d * N1
   GO:0008219
5. cell death 2 (degradation): N2 => (nothing)
   rate = d * N2
   GO:0008219

Parameters
d = 1; v = 10

Events
- : when time >= 15, set N2 = 0.01